Organism: Bacteroides fragilis (strain YCH46)

Sub-pathway: L-lactaldehyde and glycerone phosphate from L-fucose
Step 1 of 3: L-fucose isomerase, gene fucI (BF0253), UniProt Q64ZS4, EC 5.3.1.25
  L-fucose = L-fuculose [RHEA:17233]
  Cofactors: Mn(2+)
  Location: Cytoplasm
  Function: Converts the aldose L-fucose into the corresponding ketose L-fuculose.
  Evidence for the pathway: by sequence model

Pathway: L-fucose degradation (carbohydrate degradation) in Bacteroides fragilis (strain YCH46).
